L-arginine biosynthesis in Drosophila melanogaster (Fruit fly)

Class: Amino-acid biosynthesis

Sub-pathway: L-arginine from L-ornithine and carbamoyl phosphate
Step 2 of 3: Argininosuccinate synthase, gene Ass, UniProt O97069, EC 6.3.4.5
  L-citrulline + L-aspartate + ATP = 2-(N(omega)-L-arginino)succinate + AMP + diphosphate + H(+) [RHEA:10932]
  Location: Cytoplasm, cytosol
  Evidence for the pathway: by similarity
